Rod signal routing in the mammalian retina
Range, routing and kinetics of rod signaling in primate retina. William N Grimes, et al. eLife. 2018;7:e38281. PMC6218188, F1

(A) In the primary pathway, rod signals are routed through dedicated rod bipolar cells to AII amacrine cells. AII amacrine cells in turn transmit ‘On’ signals to On cone bipolar cells through dendro-axonal gap junctions and ‘Off’ signals to Off cone bipolar cells through glycinergic synapses. Cone bipolar signals are subsequently transmitted to retinal ganglion cells. (B) In the secondary pathway, rod transmit signals via gap junctions to cone axons, and hence the associated cone circuitry (; ; ; ). (C) In the tertiary pathway, rods transmit signals directly to Off cone bipolar cell dendrites (; ; ). Plus and minus signs represent sign-conserving and sign-inverting synapses.
